MNXR103402: L-threonine 3-dehydrogenase, mitochondrial

Reaction: NADH (MNXM10) + (2S)-2-amino-3-oxobutanoate (MNXM114087) + H(+) (MNXM1) = L-threonine (MNXM142) + NAD(+) (MNXM8)
Mass and charge balanced.
Compounds:
- NADH (MNXM10; chebi:57945), C21H27N7O14P2, charge -2, SMILES NC(=O)C1=CN([C@@H]2O[C@H](COP(=O)([O-])OP(=O)([O-])OC[C@H]3O[C@@H](N4C=NC5=C4N=CN=C5N)[C@H](O)[C@@H]3O)[C@@H](O)[C@H]2O)C=CC1
- (2S)-2-amino-3-oxobutanoate (MNXM114087; chebi:78948), C4H7NO3, charge 0, SMILES CC(=O)[C@H]([NH3+])C(=O)[O-]
- H(+) (MNXM1; mnx:PROTON), H, charge 1, SMILES [H+]
- L-threonine (MNXM142; chebi:57926), C4H9NO3, charge 0, SMILES C[C@@H](O)[C@H]([NH3+])C(=O)[O-]
- NAD(+) (MNXM8; chebi:57540), C21H26N7O14P2, charge -1, SMILES NC(=O)C1=CC=C[N+]([C@@H]2O[C@H](COP(=O)([O-])OP(=O)([O-])OC[C@H]3O[C@@H](N4C=NC5=C4N=CN=C5N)[C@H](O)[C@@H]3O)[C@@H](O)[C@H]2O)=C1
EC numbers: 1.1.1.103 (L-threonine 3-dehydrogenase); 1.1.1.387 (L-serine 3-dehydrogenase (NAD(+)))

The same reaction in each source database:
- BiGG R01465m (L-threonine 3-dehydrogenase, mitochondrial): H+ + Nicotinamide adenine dinucleotide - reduced + L-2-Amino-3-oxobutanoate = Nicotinamide adenine dinucleotide + L-Threonine
- BiGG THRD (L-threonine dehydrogenase): L-2-Amino-3-oxobutanoate + H+ + Nicotinamide adenine dinucleotide - reduced = Nicotinamide adenine dinucleotide + L-Threonine
- KEGG R01465 (L-threonine:NAD+ oxidoreductase): L-Threonine + NAD+ <=> L-2-Amino-3-oxobutanoic acid + NADH + H+
- MetaCyc THREODEHYD-RXN: L-threonine + NAD+ => L-2-amino-3-oxobutanoate + NADH + H+
- Rhea 13161: L-threonine + NAD(+) = (2S)-2-amino-3-oxobutanoate + NADH + H(+)
- SABIO-RK 1641: NAD+ + L-Threonine = NADH + H+ + L-2-Amino-3-oxobutanoate
- SABIO-RK 7126: NAD+ + L-Threonine = NADH + H+ + 2-Amino-acetoacetate
- ModelSEED rxn01068 (L-threonine:NAD+ oxidoreductase; L-Threonine:NAD+ oxidoreductase; L-threonine 3-dehydrogenase; L-threonine dehydrogenase; L-threonine dehydrogenase (w/ AOBUTDs); R01465; TDH; threonine 3-dehydrogenase; threonine dehydrogenase): NAD + L-Threonine = NADH + H+ + L-2-Amino-acetoacetate
- ModelSEED rxn11130 (rbs_429): NAD + L-Threonine = NADH + H+ + 2-Amino-acetoacetate
- ModelSEED rxn33041 (L-Threonine:NAD+ oxidoreductase; L-threonine 3-dehydrogenase; L-threonine dehydrogenase; L-threonine dehydrogenase (w/ AOBUTDs); L-threonine:NAD+ oxidoreductase; TDH; rxn649_v; threonine 3-dehydrogenase; threonine dehydrogenase): NAD + L-Threonine = NADH + H+ + L-2-Amino-acetoacetate
- ModelSEED rxn33043 (L-Threonine:NAD+ oxidoreductase; L-threonine 3-dehydrogenase; L-threonine dehydrogenase; L-threonine dehydrogenase (w/ AOBUTDs); L-threonine:NAD+ oxidoreductase; TDH; rxn649_x; threonine 3-dehydrogenase; threonine dehydrogenase): NAD + L-Threonine = NADH + H+ + L-2-Amino-acetoacetate
- VMH THRD: Nicotinamide adenine dinucleotide + L-threonine => h + Nicotinamide adenine dinucleotide - reduced + L-2-amino-3-oxobutanoic acid
